Putative deoxyribose-phosphate aldolase (gene DERA, UniProt Q3T0V9, BMDBP00107)

Organism: Bos taurus
Type: enzyme
EC: 4.1.2.4
General function: Nucleotide transport and metabolism
Specific function: Catalyzes a reversible aldol reaction between acetaldehyde and D-glyceraldehyde 3-phosphate to generate 2-deoxy-D-ribose 5-phosphate. Participates in stress granule (SG) assembly. May allow ATP production from extracellular deoxyinosine in conditions of energy deprivation.

Associated metabolites:
Acetaldehyde; Deoxyribose 5-phosphate; D-Glyceraldehyde 3-phosphate

Pathways:
2-deoxy-D-ribose 1-phosphate degradation; Carbohydrate degradation; D-glyceraldehyde 3-phosphate and acetaldehyde from 2-deoxy-alpha-D-ribose 1-phosphate: step 2/2; Pentose Phosphate Pathway (SMP0087246)